MNXR119875: very-long-chain (3R)-3-hydroxyacyl-CoA dehydratase

Reaction: (2E,9Z,12Z,15Z,18Z,21Z)-tetracosahexaenoyl-CoA (MNXM1102106) + H2O (WATER) = (3R)-hydroxy-(9Z,12Z,15Z,18Z,21Z)-tetracosapentaenoyl-CoA (MNXM145829)
Mass and charge balanced.
Compounds:
- (2E,9Z,12Z,15Z,18Z,21Z)-tetracosahexaenoyl-CoA (MNXM1102106; chebi:76464), C45H66N7O17P3S, charge -4, SMILES CC/C=C\C/C=C\C/C=C\C/C=C\C/C=C\CCCCC/C=C/C(=O)SCCNC(=O)CCNC(=O)[C@H](O)C(C)(C)COP(=O)([O-])OP(=O)([O-])OC[C@H]1O[C@@H](N2C=NC3=C2N=CN=C3N)[C@H](O)[C@@H]1OP(=O)([O-])[O-]
- H2O (WATER; mnx:WATER), H2O, charge 0, SMILES [H]O[H]
- (3R)-hydroxy-(9Z,12Z,15Z,18Z,21Z)-tetracosapentaenoyl-CoA (MNXM145829; chebi:76462), C45H68N7O18P3S, charge -4, SMILES CC/C=C\C/C=C\C/C=C\C/C=C\C/C=C\CCCCC[C@@H](O)CC(=O)SCCNC(=O)CCNC(=O)[C@H](O)C(C)(C)COP(=O)([O-])OP(=O)([O-])OC[C@H]1O[C@@H](N2C=NC3=C2N=CN=C3N)[C@H](O)[C@@H]1OP(=O)([O-])[O-]
EC numbers: 4.2.1.134 (very-long-chain (3R)-3-hydroxyacyl-CoA dehydratase)

The same reaction in each source database:
- MetaCyc RXN-16130: (3R,9Z,12Z,15Z,18Z,21Z)-3-hydroxytetracosapentaenoyl-CoA => (2E,9Z,12Z,15Z,18Z,21Z)-tetracosahexaenoyl-CoA + H2O
- Rhea 39475: (3R)-hydroxy-(9Z,12Z,15Z,18Z,21Z)-tetracosapentaenoyl-CoA = (2E,9Z,12Z,15Z,18Z,21Z)-tetracosahexaenoyl-CoA + H2O
- ModelSEED rxn48270: (3R)-hydroxy-all-cis-9,12,15,18,21-tetracosapentaenoyl-CoA = H2O + (2E,9Z,12Z,15Z,18Z,21Z)-tetracosahexaenoyl-CoA
